MIR320C2 (Homo sapiens): relations recorded in Comparative Toxicogenomics Database

MIR320C2 is affected by Arsenic [PMID 30457847]; amphotericin B [PMID 28534445].